Organism: Borreliella burgdorferi (strain ZS7) (Borrelia burgdorferi)

Member: Elongation factor P, gene efp (BbuZS7_0219), UniProt B7J1E4
  Location: Cytoplasm
  Function: Involved in peptide bond synthesis. Stimulates efficient translation and peptide-bond synthesis on native or reconstituted 70S ribosomes in vitro. Probably functions indirectly by altering the affinity of the ribosome for aminoacyl-tRNA, thus increasing their reactivity as acceptors for peptidyl transferase.
  Evidence for the pathway: by sequence model

Pathway: polypeptide chain elongation (protein biosynthesis) in Borreliella burgdorferi (strain ZS7) (Borrelia burgdorferi).
